Regulon: T-box(Trp) regulon
Species: Clostridium hiranonis DSM 13275
Database: RegPrecise 3
Biological process: Amino acid metabolism
Effector: Trp-tRNA
Regulator family: RF00230
Regulog: T-box(Trp) - Clostridiaceae
Regulator type: RNA regulatory element
Size: 3 genes in 2 operons
Method: comparative genomics reconstruction; positions are relative to the first gene's start codon

Regulated operons:
Operon mtnN-trpS
  Element: TAAATCCTAAGACTG... at -262 (score 101.4)
  mtnN (CLOHIR_01115): 5'-methylthioadenosine nucleosidase (EC 3.2.2.16) / S-adenosylhomocysteine nucleosidase (EC 3.2.2.9)
  trpS (CLOHIR_01116): Tryptophanyl-tRNA synthetase (EC 6.1.1.2) ## proteobacterial type
Operon trpP
  Element: AGTAAATTCTTTGAC... at -381 (score 103.8)
  trpP (CLOHIR_00214): Substrate-specific component TrpP of tryptophan ECF transporter
